Pathway figure: Schematic diagram of the Notch signaling pathway
Paper: Targeting the Mechanisms of Resistance to Chemotherapy and Radiotherapy with the Cancer Stem Cell Hypothesis. Ryan Morrison, et al. J Oncol. 2011;2011:941876. PMC2958340, F4
Candidate Homo sapiens genes, from OCR of the figure and alias matching: EP300, NOTCH4, NOTCH1, NOTCH3, NOTCH2, C1QTNF3, CSHL1

Caption: Schematic diagram of the Notch signaling pathway. The Notch/γ-secretase/Jagged signaling pathway is an important regulator of differentiation and helps specify cell fate. Notch signaling pathways have been shown to be activated in both breast CSCs and in endothelial cells in response to radiation. MK-0752 and R4733 are drugs under development targeting γ-secretase in this signaling pathway.
